# RNF168 (ring finger protein 168)

Organism: Homo sapiens
Source: UbiBrowser, known E3 ligase substrates

E3 family: RING

Substrates (12):
- BLM (BLM RecQ like helicase): BLM is targeted by RNF8 and RNF168 for ubiquitylation in vitro and in vivo. Both E3 ligases strongly stimulated the K63-dependent poly-ubiquitylation of BLM in vitro in the presence of Ubc13 .; PMID 23708797
- H2AC11 (H2A clustered histone 11): PMID 22199232
- H2AC18 (H2A clustered histone 18): RNF168 catalyzes H2A and H2AX ubiquitination on lysine 13/15 (K13/K15) upon DNA damage and promotes the accrual of downstream repair factors at damaged chromatin; PMID 32424115
- H2AC20 (H2A clustered histone 20): PMID 19203578
- H2AC21 (H2A clustered histone 21): A remarkable number of histones are constantly mono-ubiqui tinated within cells, indicating an important role of this modi fication for cell homeostasis. When the stability of genetic information is undermined by the formation of DNA DSBs, his tones undergo further ubiquitination by the action of the E3 Ub ligases RNF8 and RNF168, which form K63-linked Ub chains. Ubiquitination events are known to occur on a unique Lys residue at the C-terminal tail of histone H2As, namely K119. Strikingly, we found that mutants of H2A and H2A.X lacking this canonical site are still able to undergo extensive RNF168- and DNA damage-dependent ubiquitination, which raises two important issues.; PMID 22713238
- H2AX (H2A.X variant histone): PMID 22980979
- H2AZ1 (H2A.Z variant histone 1): Here, we report that RNF168 ubiquitinates the non-canonical H2A variants H2AZ and macroH2A1/2 at the divergent N-terminal tail lysine residue; PMID 32424115
- KDM4A (lysine demethylase 4A): PMID 22199232
- MACROH2A1 (macroH2A.1 histone): Here, we report that RNF168 ubiquitinates the non-canonical H2A variants H2AZ and macroH2A1/2 at the divergent N-terminal tail lysine residue; PMID 32424115
- MACROH2A2 (macroH2A.2 histone): Here, we report that RNF168 ubiquitinates the non-canonical H2A variants H2AZ and macroH2A1/2 at the divergent N-terminal tail lysine residue; PMID 32424115
- RHOC (ras homolog family member C): Importantly, we here reported that RNF168 directly interacted with Ras homolog gene family member C (RHOC) and induced its ubiquitination to promote RHOC degradation; PMID 33865221
- RNF168 (ring finger protein 168): PMID 19203578
